Pathway: D-alanine biosynthesis
Organism: Aliarcobacter butzleri (strain RM4018) (Arcobacter butzleri)

Class: Amino-acid biosynthesis

Sub-pathway: D-alanine from L-alanine
Step 1 of 1: Alanine racemase, gene alr (Abu_0786), UniProt A8ESX7, EC 5.1.1.1
  L-alanine = D-alanine [RHEA:20249]
  Cofactors: pyridoxal 5'-phosphate
  Function: Catalyzes the interconversion of L-alanine and D-alanine. May also act on other amino acids.
  Evidence for the pathway: by sequence model
